Organism: Mycobacterium smegmatis str. MC2 155
Source: CollecTF

Activated targets (2):
Operon MSMEG_3233 to MSMEG_3232
  - MSMEG_3233: site CGTGAGCTAACCCACC at NC_008596.1:3317714-3317729, Beta-gal reporter assay, EMSA, qRT-PCR [RNA], Site directed mutagenesis, Visual sequence inspection, PMID 24936051
  - MSMEG_3232

Regulon: CRP regulon
Regulator gene: A0R5H1
